PRDX2: innate immunity interactions
Curated in InnateDB. Organism: Homo sapiens.

IL7R interacts with PRDX2 (physical association). anti bait coimmunoprecipitation, CD4-positive helper T cell, PMID 20167604